Organism: Homo sapiens
Cofactors: Zinc (II) ion
EC: 3.4.24.11

Function
Thermolysin-like specificity, but is almost confined on acting on polypeptides of up to 30 amino acids. Biologically important in the destruction of opioid peptides such as Met- and Leu-enkephalins by cleavage of a Gly-Phe bond. Able to cleave angiotensin-1, angiotensin-2 and angiotensin 1-9. Involved in the degradation of atrial natriuretic factor (ANF)

Reactions catalysed
Angiotensin (1-9) => Angiotensin (1-7)

Enzyme or complex: Neprilysin  (Neprilysin, MME, UniProt P08473)